Reaction: UDP + (indol-3-yl)acetyl-myo-inositol L-arabinoside + H(+) = indole-3-acetyl-1D-myo-inositol + UDP-beta-L-arabinopyranose
Mass and charge balanced.
Compounds:
- UDP (MNXM1102128; chebi:58223), C9H11N2O12P2, charge -3, SMILES O=C1C=CN([C@@H]2O[C@H](COP(=O)([O-])OP(=O)([O-])[O-])[C@@H](O)[C@H]2O)C(=O)N1
- (indol-3-yl)acetyl-myo-inositol L-arabinoside (MNXM149078; metacycM:INDOL-YLACETYL-MYO-INOSITOL-ARABINOSIDE), C21H27NO11, charge 0, SMILES O=C(CC1=CNC2=C1C=CC=C2)O[C@@H]1[C@H](O)[C@H](O)[C@@H](O)[C@H](O)[C@H]1O[C@H]1OC[C@H](O)[C@H](O)[C@H]1O
- H(+) (MNXM1; mnx:PROTON), H, charge 1, SMILES [H+]
- indole-3-acetyl-1D-myo-inositol (MNXM1106758; chebi:15711), C16H19NO7, charge 0, SMILES O=C(CC1=CNC2=CC=CC=C12)O[C@@H]1[C@H](O)[C@H](O)[C@@H](O)[C@H](O)[C@H]1O
- UDP-beta-L-arabinopyranose (MNXM1108369; chebi:61457), C14H20N2O16P2, charge -2, SMILES O=C1C=CN([C@@H]2O[C@H](COP(=O)([O-])OP(=O)([O-])O[C@H]3OC[C@H](O)[C@H](O)[C@H]3O)[C@@H](O)[C@H]2O)C(=O)N1

The same reaction in each source database:
- MetaCyc: UDP-beta-L-arabinopyranose + 1D-1-O-(indol-3-yl)acetyl-myo-inositol => H+ + UDP + (indol-3-yl)acetyl-myo-inositol L-arabinoside
- ModelSEED: Indole-3-acetyl-myo-inositol + UDP-L-ARABINOSE = UDP + indole-3-yl-acetyl-myo-inositol 3-L-arabinoside
- ModelSEED: UDP-L-arabinose + Indole-3-acetyl-myo-inositol = UDP + indole-3-yl-acetyl-myo-inositol 3-L-arabinoside

Names: UDP-L-arabinose:indol-3-ylacetyl-myo-inositol L-arabinosyltransferase; 2.4.2.34-RXN.c; UDP-L-arabinose:(indol-3-yl)acetyl-1D-myo-inositol L-arabinosyltransferase; UDP-L-arabinose:(indol-3-yl)acetyl-myo-inositol L-arabinosyltransferase; arabinosylindolylacetylinositol synthase; indolylacetylinositol arabinosyltransferase
EC numbers: 2.4.2.34 (indolylacetylinositol arabinosyltransferase)
Source identifiers: MetaCyc 2.4.2.34-RXN, ModelSEED rxn17624, ModelSEED rxn47784
MetaNetX MNXR115162
